Thermodynamics of the reactions of phosphogluconate dehydrogenase (decarboxylating) (EC 1.1.1.44), NIST TECRDB

6-phospho-D-gluconate(aq) + NADP(aq) + H2O(l) = D-ribulose 5-phosphate(aq) + NADPH(aq) + carbon dioxide(aq)
  Villet R.H.; Dalziel K.; Biochem. J.; 115 633 (1969). Method: spectrophotometry and pressure measurements. Buffer: KHCO3.
  - K' 0.074, T 298.15 K, pH 6.45, I 0.036 M, rating A
  - K' 0.079, T 298.15 K, pH 7.3, I 0.048 M, rating A
  - K' 0.074, T 298.15 K, pH 7.7, I 0.12 M, rating A
  - K' 0.076, T 298.15 K, pH 6.95, I 0.25 M, rating A
  - K' 0.075, T 298.15 K, pH 6.95, I 0.35 M, rating A
  - K' 0.083, T 298.15 K, pH 6.8, I 0.084 M, rating A
  - K' 0.081, T 298.15 K, pH 6.9, I 0.096 M, rating A
  - K' 0.069, T 298.15 K, pH 6.95, I 0.45 M, rating A
  - K' 0.08, T 298.15 K, pH 6.95, I 0.12 M, rating A